# Q925U3
Organism: Mus musculus

Receptors in cell-cell communication lists:
1. Notch1 (Neurogenic locus notch homolog protein 1): listed by OmniPath ligrecextra; inhibition; PMID 21419176, 22353464, 16921404
2. Notch2 (Neurogenic locus notch homolog protein 2): listed by OmniPath ligrecextra; PMID 22353464
3. Notch3 (Neurogenic locus notch homolog protein 3): listed by OmniPath ligrecextra; PMID 22353464
4. Notch4 (Neurogenic locus notch homolog protein 4): listed by OmniPath ligrecextra; PMID 22353464